EC 2.3.1.76: retinol O-fatty-acyltransferase (BRENDA)
Reaction: acyl-CoA + retinol = CoA + retinyl ester
Class: Transferases > Acyltransferases > Transferring groups other than aminoacyl groups
Synonyms: 11-cis-acyl-CoA:retinol O-acyltransferase, 11-cis-ARAT, acyl CoA:retinol acyltransferase, acyl CoA:retinol O-acyltransferase, acyl coenzyme A:retinol acyltransferase, acyl-CoA:retinol acyltransferase, ArAT, DGAT1/ARAT, MFAT, More, multifunctional O-acyltransferase, retinol fatty-acyltransferase, retinyl-ester synthase
KEGG pathways: Retinol metabolism

Ross, A.C. Retinol esterification by rat liver microsomes. Evidence for a fatty acyl coenzyme A: retinol acyltransferase (1982), J. Biol. Chem., 257, 2453-2459.
Organisms: Felis silvestris, Rattus norvegicus, Rattus norvegicus Sprague-Dawley
Protein: cat [Felis silvestris]; Sprague-Dawley [Rattus norvegicus, Rattus norvegicus Sprague-Dawley]
Natural substrates and products: acyl-CoA + retinol -> CoA + retinyl ester [Rattus norvegicus, Felis silvestris]
Substrates and products: lauroyl-CoA + retinol -> CoA + retinyllaurate [Rattus norvegicus, Rattus norvegicus Sprague-Dawley]; octanoyl-CoA + retinol -> CoA + retinyloctanoate [Rattus norvegicus, Rattus norvegicus Sprague-Dawley]; oleoyl-CoA + retinol -> CoA + retinyloleolate [Rattus norvegicus, Rattus norvegicus Sprague-Dawley]; palmitoyl-CoA + retinol -> CoA + retinylpalmitate [Felis silvestris]; palmitoyl-CoA + retinol -> CoA + retinylpalmitate (better effect with long chain fatty acids) [Rattus norvegicus, Rattus norvegicus Sprague-Dawley]; stearoyl-CoA + retinol -> CoA + retinylstearate [Rattus norvegicus, Rattus norvegicus Sprague-Dawley]
Activators (+): bovine serum albumin (0.02 mM enhances activity) [Rattus norvegicus]; dithiothreitol (5 mM enhances activity) [Rattus norvegicus]
Inhibitors (-): (6R)-6beta-hydroxy-1,4,5,6-tetrahydronicotinamide-adenine dinucleotide phosphate (activity inhibited at 0.5%) [Rattus norvegicus]; not inhibited by cholesterol [Rattus norvegicus]; p-chloromercuribenzoate (activity abolished at 5 mM) [Rattus norvegicus]; progesterone (activity inhibited above 0.05 mM) [Rattus norvegicus]; sodium deoxycholate (activity inhibited at 0.5%) [Rattus norvegicus]
Specific activity: activity determined from microsomes [Rattus norvegicus, Felis silvestris]
Localisation: microsome (membrane fraction) [Rattus norvegicus, Felis silvestris]
Source tissue: liver [Rattus norvegicus, Felis silvestris]
pH optimum: 7-8 (maximum esterification) [Rattus norvegicus]
pH range: 6-10 (maximum esterification between pH 7-8) [Rattus norvegicus]
Temperature optimum: 37 °C (assay at) [Rattus norvegicus]
pH stability: 7.4 (phosphate buffer) [Rattus norvegicus, Felis silvestris]
Storage: -70ºC, phosphate buffer, pH 7.4, DTT, 2 months [Rattus norvegicus]
Purification: partial purification by differential centrifugation [Rattus norvegicus, Felis silvestris]

Ball, M.D. Acyl coenzyme A-dependent retinol esterification (1990), Methods Enzymol., 189, 446-449.
Organisms: Rattus norvegicus
Natural substrates and products: acyl-CoA + retinol -> CoA + retinyl ester
Substrates and products: palmitoyl-CoA + retinol -> CoA + retinylpalmitate (polyunsaturated derivatives are poor substrates)
Specific activity: activity determined from microsomes; description of assay method
Localisation: microsome (membrane fraction)
Source tissue: liver
Temperature optimum: 37 °C (assay at)
pH stability: 7.4 (phosphate buffer)
Storage: -70ºC, phosphate buffer, pH 7.4, DTT, 2 months
Purification: partial purification by differential centrifugation

Ross, A.C. Measurement of acyl coenzyme A-dependent esterification of retinol (1990), Methods Enzymol., 189, 442-445.
Organisms: Rattus norvegicus
Natural substrates and products: acyl-CoA + retinol -> CoA + retinyl ester
Substrates and products: palmitoyl-CoA + retinol -> CoA + retinylpalmitate (predominant fatty acid among tissue retinyl esters)
Inhibitors (-): not inhibited by PMSF
Specific activity: activity determined from microsomes
Localisation: microsome (membrane fraction)
Source tissue: liver
pH stability: 7.4 (phosphate buffer)
Storage: -70ºC, phosphate buffer, pH 7.4, DTT, 2 months
Purification: partial purification by differential centrifugation

Saari, J.C.; Bredberg, D.L. Acyl-CoA:retinol acyltransferase and lecithin:retinol acyltransferase activities of bovine retinal pigment epithelial microsomes (1990), Methods Enzymol., 190, 156-163.
Organisms: Bos taurus
Protein: bovine calf or adult
Natural substrates and products: acyl-CoA + retinol -> CoA + retinyl ester
Substrates and products: oleoyl-CoA + retinol -> CoA + retinyloleolate; palmitoyl-CoA + retinol -> CoA + retinylpalmitate
Specific activity: activity determined from microsomes
Localisation: microsome (membrane fraction)
Source tissue: neural retina
pH stability: 8 (Tris acetate)
Storage: -80ºC, Tris-acetate, pH 7, DTT, 6 months
Purification: partial purification by differential centrifugation
Application: medicine (retinyl esterification: storage of vitamin A)

Chaudhary, L.R.; Nelson, E.C. Some properties and subcellular distribution of acyl-coenzyme A: retinol acyltransferase activity in rat testes (1987), Biochim. Biophys. Acta, 917, 24-32.
Organisms: Rattus norvegicus, Rattus norvegicus Sprague-Dawley
Protein: Sprague-Dawley [Rattus norvegicus, Rattus norvegicus Sprague-Dawley]
Natural substrates and products: acyl-CoA + retinol -> CoA + retinyl ester [Rattus norvegicus, Rattus norvegicus Sprague-Dawley]
Substrates and products: oleoyl-CoA + retinol -> CoA + retinyloleolate [Rattus norvegicus, Rattus norvegicus Sprague-Dawley]; palmitoyl-CoA + retinol -> CoA + retinylpalmitate [Rattus norvegicus, Rattus norvegicus Sprague-Dawley]; stearoyl-CoA + retinol -> CoA + retinylstearate [Rattus norvegicus, Rattus norvegicus Sprague-Dawley]
Activators (+): bovine serum albumin [Rattus norvegicus]; dithiothreitol [Rattus norvegicus]
Inhibitors (-): 5,5'-dithiobis(2-nitrobenzoic acid) (activity inhibited above 2 mM) [Rattus norvegicus]; not inhibited by EDTA 2 mM [Rattus norvegicus]; p-chloromercuriphenylsulfonic acid (activity abolished at 6 mM) [Rattus norvegicus]; p-hydroxymercuribenzoate (activity inhibited at 2 and 6 mM) [Rattus norvegicus]; sodium taurocholate (activity abolished at 8 mM) [Rattus norvegicus]
Specific activity: activity determined from microsomes [Rattus norvegicus]
Localisation: microsome (membrane fraction) [Rattus norvegicus]
Source tissue: testis [Rattus norvegicus]
pH stability: 7.4 (phosphate buffer) [Rattus norvegicus]
Thermal stability: 70 °C (activity abolished in 20 min) [Rattus norvegicus]
Purification: partial purification by differential centrifugation [Rattus norvegicus]
Application: medicine (retinyl esterification: storage of vitamin A) [Rattus norvegicus]

MacDonald, P.N.; Ong, D.E. Assay of lecithin-retinol acyltransferase (1990), Methods Enzymol., 189, 450-459.
Organisms: Rattus norvegicus, Rattus norvegicus Sprague-Dawley
Protein: Sprague-Dawley [Rattus norvegicus, Rattus norvegicus Sprague-Dawley]
Natural substrates and products: acyl-CoA + retinol -> CoA + retinyl ester [Rattus norvegicus, Rattus norvegicus Sprague-Dawley]
Substrates and products: palmitoyl-CoA + retinol -> CoA + retinylpalmitate [Rattus norvegicus, Rattus norvegicus Sprague-Dawley]
Inhibitors (-): cellular retinol-binding protein (specific inhibition of retinol fatty-acyltransferase by capturing substrate) [Rattus norvegicus]; not inhibited by PMSF [Rattus norvegicus]
Specific activity: activity determined from microsomes [Rattus norvegicus]
Localisation: microsome (membrane fraction) [Rattus norvegicus]
Source tissue: small intestine [Rattus norvegicus]
Storage: -70ºC, phosphate buffer, pH 7.2, DTT, 12 months [Rattus norvegicus]
Purification: partial purification by differential centrifugation [Rattus norvegicus]
Application: medicine (retinyl esterification: storage of vitamin A) [Rattus norvegicus]

Nilsson, C.B.; Hanber, A.; Trossvik, C.; Haekansson, H. 2,3,7,8-Tetrachlorodibenzo-p-dioxin affects retinol esterification in rat hepatic stellate cells and kidney (1996), Environ. Toxicol. Pharmacol., 2, 17-23.
Organisms: Rattus norvegicus, Rattus norvegicus Sprague-Dawley
Protein: Sprague-Dawley [Rattus norvegicus, Rattus norvegicus Sprague-Dawley]
Natural substrates and products: acyl-CoA + retinol -> CoA + retinyl ester [Rattus norvegicus, Rattus norvegicus Sprague-Dawley]
Substrates and products: palmitoyl-CoA + retinol -> CoA + retinylpalmitate [Rattus norvegicus, Rattus norvegicus Sprague-Dawley]
Inhibitors (-): 2,3,7,8-tetrachlorodibenzo-p-dioxin (decreased activity) [Rattus norvegicus]
Specific activity: activity determined from microsomes [Rattus norvegicus]
Localisation: microsome (membrane fraction) [Rattus norvegicus]
Source tissue: kidney [Rattus norvegicus]; liver [Rattus norvegicus]
pH stability: 7.2 (phosphate buffer) [Rattus norvegicus]
Purification: partial purification by differential centrifugation [Rattus norvegicus]

Ross, A.C.; Kempner, E.S. Radiation inactivation analysis of acyl-CoA:retinol acyltransferase and lecithin:retinol acyltransferase in rat liver (1993), J. Lipid Res., 34, 1201-1207.
Organisms: Rattus norvegicus
Natural substrates and products: acyl-CoA + retinol -> CoA + retinyl ester
Substrates and products: palmitoyl-CoA + retinol -> CoA + retinylpalmitate
Specific activity: activity determined from microsomes
Localisation: microsome (membrane fraction)
Source tissue: liver
pH stability: 7.4 (phosphate buffer)
Purification: partial purification by differential centrifugation
Application: medicine (retinyl esterification: storage of vitamin A)

Jurukovski, V.; Simon, M. Reduced lecithin:retinol acyl transferase activity in cultured squamous cell carcinoma lines results in increased substrate-driven retinoic acid synthesis (1999), Biochim. Biophys. Acta, 1436, 479-490.
Organisms: Homo sapiens
Protein: cell cultures
Natural substrates and products: acyl-CoA + retinol -> CoA + retinyl ester
Substrates and products: oleoyl-CoA + retinol -> CoA + retinyloleolate; palmitoyl-CoA + retinol -> CoA + retinylpalmitate
Activators (+): not enhanced by retinoic acids
Specific activity: activity determined from microsomes
Localisation: microsome (membrane fraction)
Source tissue: carcinoma cell (squamous SCC12b and SCC13b lines are common type of skin cancer that has reduced capacity to esterify retinol relative to normal keratinocytes); keratinocyte (D033 line)
Purification: partial purification by differential centrifugation
Application: medicine (keratinocyte growth and differentiation)

Ndayibagira, A.; Spear, P.A. Esterification and hydrolysis of vitamin A in the liver of brook trout (Salvelinus fontinalis) and the influence of a coplanar polychlorinated biphenyl (1999), Comp. Biochem. Physiol. C, 122C, 317-325.
Organisms: Salvelinus fontinalis
Protein: fish, brook trout
Natural substrates and products: acyl-CoA + retinol -> CoA + retinyl ester
Substrates and products: palmitoyl-CoA + retinol -> CoA + retinylpalmitate
Inhibitors (-): not inhibited by 3,3',4,4'-tetrachlorobiphenyl
KM: 0.016 mM for retinol
Specific activity: activity determined from microsomes
Localisation: microsome (membrane fraction)
Source tissue: liver
pH optimum: 7.8 (maximal activity)
pH range: 3-11 (decreasing activity below pH 5)
Temperature optimum: 12 °C (assay at)
pH stability: 6-11 (activity is decreased below); 7.8 (Tris-HCl buffer)
Purification: partial purification by differential centrifugation
Application: medicine (retinyl esterification: storage of vitamin A)

Kaschula, C.H.; Jin, M.H.; Desmond-Smith, N.S.; Travis, G.H. Acyl CoA:retinol acyltransferase (ARAT) activity is present in bovine retinal pigment epithelium (2005), Exp. Eye Res., 82, 111-121.
Organisms: Bos taurus, Homo sapiens
Reaction and mechanism: acyl-CoA + retinol = CoA + retinyl ester (enzyme mechanism and role in the visual cycle) [Bos taurus]
Natural substrates and products: ARAT may complement LRAT, EC 2.3.1.135, to provide additional retinyl-ester synthase activity under conditions of high all-trans-retinol [Bos taurus]; palmitoyl-CoA + 11-cis-retinol <=> CoA + 11-cis-retinyl palmitate [Bos taurus]; palmitoyl-CoA + all-trans-retinol <=> CoA + all-trans-retinyl palmitate [Bos taurus]; palmitoyl-CoA + retinol -> CoA + retinyl palmitate [Homo sapiens]
Substrates and products: the reaction is also catalyzed by the acyl coenzyme A:diacylglycerol acyltransferase, DGAT, EC 2.3.1.22 [Homo sapiens]; palmitoyl-CoA + 11-cis-retinol -> CoA + 11-cis-retinylpalmitate [Bos taurus]; palmitoyl-CoA + all-trans-retinol -> CoA + all-trans-retinylpalmitate [Bos taurus]
Inhibitors (-): all-trans-retinylbromoacetate [Bos taurus]; progesterone [Bos taurus]; XP620 (selective isozyme DGAT1 inhibitor, inhibits the diacylglycerol acyltransferase and the retinol acyltransferase activities at the retinol recognition site, inhibition of 85% of retinyl ester production in intact differentiated Caco-2 cells, IC50: 88.7 nM) [Homo sapiens]
Ki: inhibition kinetics depend highly on retinol concentration, overview, recombinant enzyme [Homo sapiens]; 0.000045 mM for XP620 (pH 7.4, 37°C, recombinant enzyme) [Homo sapiens]
IC50: 0.0000887 mM for XP620 (selective isozyme DGAT1 inhibitor, inhibits the diacylglycerol acyltransferase and the retinol acyltransferase activities at the retinol recognition site, inhibition of 85% of retinyl ester production in intact differentiated Caco-2 cells, IC50: 88.7 nM) [Homo sapiens]
KM: kinetics [Bos taurus]; kinetics, recombinant enzyme [Homo sapiens]; 0.0041 mM for all-trans-retinol (pH 7.5, 37°C, retinal pigment epithelium microsomes) [Bos taurus]; 0.0041-0.0048 mM for all-trans-retinol (depending on assay method) [Bos taurus]; 0.0087 mM for 11-cis-retinol [Bos taurus]; 0.0087 mM for 11-cis-retinol (pH 7.5, 37°C, retinal pigment epithelium microsomes) [Bos taurus]; 0.0139 mM for palmitoyl-CoA (pH 7.4, 37°C, recombinant enzyme) [Homo sapiens]; 0.0259 mM for retinol (pH 7.4, 37°C, recombinant enzyme) [Homo sapiens]
Localisation: membrane [Homo sapiens]; microsome [Homo sapiens, Bos taurus]
Source tissue: Caco-2 cell [Homo sapiens]; eye [Bos taurus]; liver [Bos taurus]; retinal pigment epithelium [Bos taurus]
pH optimum: 7.4 (assay at) [Homo sapiens]; 7.5-8 (assay at) [Bos taurus]
Temperature optimum: 37 °C (assay at) [Bos taurus]; 37 °C (in vivo and in vitro assay at) [Homo sapiens]
Cloning: expression in HEK-293T cells [Bos taurus]; expression in Spodoptera frugiperda Sf9 cells [Homo sapiens]
Names used: acyl CoA:retinol acyltransferase [Bos taurus]; acyl coenzyme A:retinol acyltransferase [Homo sapiens]; ArAT [Homo sapiens, Bos taurus]; DGAT1/ARAT [Homo sapiens]; cf. EC 2.3.1.135 [Bos taurus]; cf. EC 2.3.1.22 [Homo sapiens]; retinyl-ester synthase [Bos taurus]

Yen, C.L.; Brown Iv, C.H.; Monetti, M.; Farese, R.V., Jr. A human skin multifunctional O-acyltransferase that catalyzes the synthesis of acylglycerols, waxes, and retinyl esters (2005), J. Lipid Res., 46, 2388-2397.
Organisms: Homo sapiens
Natural substrates and products: the multifunctional O-acyltransferase likely plays an important role in lipid metabolism in human skin; the multifunctional enzyme plays an important role in lipid metabolism in human skin
Substrates and products: all-trans retinol + palmitoyl-CoA -> all-trans-retinyl palmitate + CoA; the multifunctional O-acetyltransferase is catalyzing the reactions of the acyl-CoA:retinol acyltransferase, of the monoacylglycerol transferase, EC 2.3.1.22, of the diacylglycerol transferase, EC 2.3.1.20, and of the wax synthase, EC 2.3.1.75, overview; palmitoyl-CoA + retinol -> CoA + retinylpalmitate
Metals and ions: Mg2+
Localisation: membrane
Source tissue: adipose tissue; liver (very low expression level); lung; pancreas (very low expression level); skin (highly expressed in); skin (high expression level); testis
pH optimum: 7.4 (assay at)
Temperature optimum: 25 °C (assay at)
Cloning: chromosomal location, expression of the FLAG-tagged enzyme in Spodoptera frugiperda Sf9 cells and in COS-7 cells; expression in insect cells or in COS-7 cells
Names used: acyl-CoA:retinol acyltransferase; ArAT; MFAT; the enzyme belongs to the acyl-CoA:diacylglycerol acyltransferase 2/acyl-CoA:monoacylglycerol acyltransferase, MGAT, gene family; multifunctional O-acyltransferase

Muniz, A.; Villazana-Espinoza, E.T.; Thackeray, B.; Tsin, A.T. 11-cis-Acyl-CoA:retinol O-acyltransferase activity in the primary culture of chicken Muller cells (2006), Biochemistry, 45, 12265-12273.
Organisms: Gallus gallus
Natural substrates and products: palmitoyl-CoA + 11-cis-retinol -> CoA + 11-cis-retinyl palmitate (esterification of 11-cis-retinol is four times greater than esterification of all-trans-retinol in Muller cells); palmitoyl-CoA + all-trans-retinol -> CoA + all-trans-retinyl palmitate (esterification of 11-cis-retinol is four times greater than esterification of all-trans-retinol in Muller cells)
Substrates and products: palmitoyl-CoA + 11-cis-retinol -> CoA + 11-cis-retinyl palmitate; palmitoyl-CoA + all-trans-retinol -> CoA + all-trans-retinyl palmitate
Activators (+): in presence of palmitoyl-CoA and CRALBP, Muller cell membranes synthesize 11-cis-retinyl ester from 11-cis-retinol at a rate which is 20-fold higher than that of all-trans-retinyl ester, in absence of CRALBP, 11-cis-retinyl ester synthesis is greatly reduced by 7-fold, in absence of palmitoyl-CoA, retinyl ester synthesis is not observed
Inhibitors (-): progesterone
KM: kinetics
Specific activity: 0.000023 µmol/min/mg (11-cis-retinyl ester synthesis in absence of cellular retinol-binding protein)
Localisation: membrane
Source tissue: Muller cell (primary cell culture); retina
pH optimum: 8 (assay at)
Temperature optimum: 22 °C (asay at room temperature)
Purification: native enzyme partially by membrane preparation
Names used: 11-cis-acyl-CoA:retinol O-acyltransferase; 11-cis-ARAT; cf. EC 2.3.1.135

Orland, M.D.; Anwar, K.; Cromley, D.; Chu, C.; Chen, L.; Billheimer, J.T.; Hussain, M.M.; Cheng, D. Acyl coenzyme A dependent retinol esterification by acyl coenzyme A:diacylglycerol acyltransferase 1 (2005), Biochim. Biophys. Acta, 1737, 76-82.
Organisms: Homo sapiens
Natural substrates and products: acyl-CoA + retinol -> CoA + retinyl ester
Substrates and products: acyl coenzyme A:diacylglycerol acyltransferase, DGAT, EC 2.3.1.20, and acyl coenzyme A:monoacylglycerolol acyltransferase, MGAT, EC 2.3.1.22, also show activity with retinol, overview; palmitoyl-CoA + retinol -> CoA + retinyl palmitate
Inhibitors (-): XP620 (inhibits the ARAT activity of acyl coenzyme A:diacylglycerol acyltransferase isozyme 1 dependent on the retinol concentration in vivo and in vitro, IC50: 110 nM, no inhibition of isozyme 2 and acyl coenzyme A:monoacylglycerol acyltransferase isozyme 3, overview)
Ki: 0.00045 mM for XP620 (ARAT activity of acyl coenzyme A:diacylglycerol acyltransferase isozyme 1, pH 7.4, 37°C)
IC50: 0.00011 mM for XP620 (inhibits the ARAT activity of acyl coenzyme A:diacylglycerol acyltransferase isozyme 1 dependent on the retinol concentration in vivo and in vitro, IC50: 110 nM, no inhibition of isozyme 2 and acyl coenzyme A:monoacylglycerol acyltransferase isozyme 3, ov)
KM: 0.0139 mM for palmitoyl-CoA (ARAT activity of recombinant acyl coenzyme A:diacylglycerol acyltransferase isozyme 1, pH 7.4, 37°C); 0.0259 mM for retinol (ARAT activity of recombinant acyl coenzyme A:diacylglycerol acyltransferase isozyme 1, pH 7.4, 37°C)
Specific activity: 0.00045 µmol/min/mg (ARAT activity of recombinant acyl coenzyme A:diacylglycerol acyltransferase isozyme 2 in SF9 cell membrane preparation); 0.00084 µmol/min/mg (ARAT activity of recombinant acyl coenzyme A:monoacylglycerol acyltransferase isozyme 3 in SF9 cell membrane preparation)
Localisation: membrane
Source tissue: Caco-2 cell (colon cancer cell line)
pH optimum: 7.4 (assay at)
Temperature optimum: 37 °C (assay at)
Cloning: expression in Spodoptera frugiperda Sf9 cell membranes using the baculovrisu transfection system
Names used: acyl coenzyme A:retinol acyltransferase; ArAT

Yen, C.L.; Monetti, M.; Burri, B.J.; Farese, R.V. The triacylglycerol synthesis enzyme DGAT1 also catalyzes the synthesis of diacylglycerols, waxes, and retinyl esters (2005), J. Lipid Res., 46, 1502-1511.
Organisms: Mus musculus
Natural substrates and products: all-trans retinol + palmitoyl-CoA -> all-trans-retinyl palmitate + CoA; ARAT plays a role in retinol metabolism in tissues with low levels of cytosolic retinol binding protein or when cellular retinol concentrations are relatively high, thereby protecting cells from toxicity resulting from excess unesterified retinol; cells and tissues from DGAT1-deficient mice exhibit reduced ARAT activity, and the mice have increased levels of unesterified retinol in their livers on a high-retinol diet
Substrates and products: DGAT1 is catalyzing the reactions of the monoacylglycerol transferase, EC 2.3.1.22, of the diacylglycerol transferase, EC 2.3.1.20, of the wax synthase, EC 2.3.1.75, and of the acyl-CoA:retinol acyltransferase, EC 2.3.1.76, overview; the triacylglycerol synthesis enzyme DGAT1, EC 2.3.1.20, also catalyzes the synthesis of diacylglycerols, waxes, and retinyl esters, overview; palmitoyl-CoA + retinol -> CoA + retinyl palmitate
Specific activity: measurements of retinol and retinyl esters in liver
Localisation: membrane; membrane (the enzyme is is very hydrophobic and has multiple predicted membrane-spanning domains)
Source tissue: kidney; liver; cells and tissues from DGAT1-deficient mice exhibit reduced ARAT activity; DGAT1 exhibits ARAT activity in in vitro assays and accounts for a large portion of ARAT activity in the liver, testis, and kidney of mice; testis
Variants: cells and tissues from DGAT1-deficient mice exhibit reduced ARAT activity, and the mice have increased levels of unesterified retinol in their livers on a high-retinol diet; DGAT1 deficiency also perturbs retinol metabolism in the livers of Dgat-/- mice, hepatic levels of unesterified retinol are increased in Dgat-/- mice challenged with high-retinol diets
Cloning: FLAG-tagged enzyme expression in COS-7 cells, the cells expressing DGAT1 show ARAT and WAX synthase, EC 2.3.1.75, activities
Names used: acyl CoA:retinol acyltransferase; acyl CoA:retinol O-acyltransferase; ArAT; cf. EC 2.3.1.20

Shih, M.Y.; Kane, M.A.; Zhou, P.; Yen, C.L.; Streeper, R.S.; Napoli, J.L.; Farese, R.V. Retinol esterification by DGAT1 is essential for retinoid homeostasis in murine skin (2009), J. Biol. Chem., 284, 4292-4299.
Organisms: Mus musculus
Function: physiological function (neutral lipid synthesis enzyme acyl-CoA:diacylglycerol acyltransferase DGAT1 functions as the major acyl-CoA:retinol acyltransferase. When dietary retinol is abundant, DGAT1 deficiency results in elevated levels of retinoic acid in skin and cyclical hair loss, both are prevented by dietary retinol deprivation. DGAT1-deficient skin exhibits enhanced sensitivity to topically administered retinol. Deletion of the enzyme specifically in the epidermis causes alopecia)
Source tissue: skin (neutral lipid synthesis enzyme acyl-CoA:diacylglycerol acyltransferase 1 functions as the major acyl-CoA:retinol acyltransferase)
Application: medicine (neutral lipid synthesis enzyme acyl-CoA:diacylglycerol acyltransferase DGAT1 functions as the major acyl-CoA:retinol acyltransferase. When dietary retinol is abundant, DGAT1 deficiency results in elevated levels of retinoic acid in skin and cyclical hair loss, both are prevented by dietary retinol deprivation. DGAT1-deficient skin exhibits enhanced sensitivity to topically administered retinol. Deletion of the enzyme specifically in the epidermis causes alopecia)